# EIF3 complex (EIF3B, EIF3J, EIF3I)

Organism: Homo sapiens

## Subunits
Eukaryotic translation initiation factor 3 subunit B (EIF3B, UniProt P55884). Component of the eukaryotic translation initiation factor 3 (eIF-3) complex, which is required for several steps in the initiation of protein synthesis. The eIF-3 complex associates with the 40S ribosome and facilitates the recruitment of eIF-1, eIF-1A, eIF-2:GTP:methionyl-tRNAi and eIF-5 to form the 43S pre-initiation complex (43S PIC). The eIF-3 complex stimulates mRNA recruitment to the 43S PIC and scanning of the mRNA for AUG recognition. The eIF-3 complex is also required for disassembly and recycling of post-termination ribosomal complexes and subsequently prevents premature joining of the 40S and 60S ribosomal subunits prior to initiation.
Eukaryotic translation initiation factor 3 subunit I (EIF3I, UniProt Q13347). Component of the eukaryotic translation initiation factor 3 (eIF-3) complex, which is required for several steps in the initiation of protein synthesis. The eIF-3 complex associates with the 40S ribosome and facilitates the recruitment of eIF-1, eIF-1A, eIF-2:GTP:methionyl-tRNAi and eIF-5 to form the 43S preinitiation complex (43S PIC). The eIF-3 complex stimulates mRNA recruitment to the 43S PIC and scanning of the mRNA for AUG recognition. The eIF-3 complex is also required for disassembly and recycling of post-termination ribosomal complexes and subsequently prevents premature joining of the 40S and 60S ribosomal subunits prior to initiation.
Eukaryotic translation initiation factor 3 subunit J (EIF3J, UniProt O75822). Component of the eukaryotic translation initiation factor 3 (eIF-3) complex, which is required for several steps in the initiation of protein synthesis. The eIF-3 complex associates with the 40S ribosome and facilitates the recruitment of eIF-1, eIF-1A, eIF-2:GTP:methionyl-tRNAi and eIF-5 to form the 43S preinitiation complex (43S PIC). The eIF-3 complex stimulates mRNA recruitment to the 43S PIC and scanning of the mRNA for AUG recognition. The eIF-3 complex is also required for disassembly and recycling of post-termination ribosomal complexes and subsequently prevents premature joining of the 40S and 60S ribosomal subunits prior to initiation. This subunit binds directly within the mRNA entry channel of the 40S ribosome to the aminoacyl (A) site. It may regulate the interaction between the 43S PIC and mRNA.